Proposed calicheamicin glycosylation pathway
Complete set of glycosyltransferase structures in the calicheamicin biosynthetic pathway reveals the origin of regiospecificity. Aram Chang, et al. Proc Natl Acad Sci U S A. 2011 Oct 25;108(43):17649-17654. PMC3203770, F1

Proposed calicheamicin glycosylation pathway. CalG3 mediates an internal glycosylation to the aglycon, while CalG2 mediates an internal glycosylation and CalG4 mediates an external glycosylation to the sugar A. CalG1 operates external glycosylation to the orsellinic acid-like moiety (moiety C). The order of the CalG1 and CalG4 reactions are not characterized in vivo. The names of calicheamicin intermediates are indicated below the structure. The calicheamicin chemical structure and sugar nomenclature is in the bottom right. The aryltetrasacchride portion (four sugars and orsellinic acid-like moiety) is colored in blue.

Candidate Homo sapiens genes, from OCR of the figure and alias matching: DDR1, CCNH, CDK7, THOP1, LINC00273, TOP1, TOP1MT, TOP3A, TOP3B, TOP2A, TOP2B, AGL
